Polypeptide chain elongation in Staphylococcus saprophyticus subsp. saprophyticus (strain ATCC 15305 / DSM 20229 / NCIMB 8711 / NCTC 7292 / S-41)

Class: Protein biosynthesis

Member: Elongation factor P, gene efp (SSP1226), UniProt Q49XX3
  Location: Cytoplasm
  Function: Involved in peptide bond synthesis. Stimulates efficient translation and peptide-bond synthesis on native or reconstituted 70S ribosomes in vitro. Probably functions indirectly by altering the affinity of the ribosome for aminoacyl-tRNA, thus increasing their reactivity as acceptors for peptidyl transferase.
  Evidence for the pathway: by sequence model
